RPL36AL (Homo sapiens): relations recorded in Comparative Toxicogenomics Database
Pathway Commons computed the links between genes from records about chemicals. Many just mean that two genes share a chemical or a treatment in the cited papers.

RPL36AL has its expression controlled by NAT10 [PMID 35877022].
RPL36AL has its state changed by AQP7 [PMID 11972053, 32406909]; AQP9 [PMID 11972053, 19341753, 32406909]; AS3MT [PMID 28537708, 32406909]; CTSL [PMID 23968587, 32406909]; GSTO1 [PMID 16930657, 32406909]; PNP [PMID 12928150, 19248796, 32406909]; SLCO1B1 [PMID 16479312, 32406909].
RPL36AL is affected by 17beta-estradiol [PMID 23019147]; 4,4'-sulfonyldiphenol [PMID 34186270]; Bisphenol B [PMID 34186270]; CD437 [PMID 12958071]; N(alpha)-methyl-L-tryptophan [PMID 31054353]; all-trans-retinoic acid [PMID 33167477]; aristolochic acid A [PMID 33212167]; arsenite(3-) [PMID 32406909]; azoxystrobin [PMID 33512557]; bisphenol A [PMID 25181051, 29275510, 30903817, 33670352]; cadmium atom [PMID 35301059]; chloropicrin [PMID 26352163]; cobalt dichloride [PMID 17553155]; dicrotophos [PMID 28302478]; disodium selenite [PMID 18175754]; fenpyroximate [PMID 33512557]; leflunomide [PMID 28988120]; picoxystrobin [PMID 33512557]; sodium arsenite [PMID 30528433]; valproic acid [PMID 29154799].
RPL36AL is in a complex with G3BP1.